MNXR194559: reaction in the MetaNetX namespace

Reaction: 3-(4-hydroxyphenyl)pyruvate (MNXM153) + (2S)-2-aminobutanoate (MNXM17054) = 2-oxobutanoate (MNXM159) + L-tyrosine (MNXM76)
Mass and charge balanced.

The same reaction in each source database:
- Rhea 66112: 2-oxobutanoate + L-tyrosine = (2S)-2-aminobutanoate + 3-(4-hydroxyphenyl)pyruvate
